# KIT signalling
Organism: Mus musculus
Source: CellChatDB v2

Ligand -> receptor pairs (+ joins subunits):
- Kitl -> Kit (secreted signaling; KEGG: mmu04080)

Ligand-side genes: Kitl
Receptor genes: Kit (Mast/stem cell growth factor receptor Kit)